MNXR197726: O16 antigen (flippase, cytoplasm to periplasm)

Reaction: beta-D-Galf-(1->6)-alpha-D-Glc-(1->3)-alpha-L-Rha-(1->3)-alpha-D-GlcNAc-PP-Und (MNXM1371991) [side 1] = beta-D-Galf-(1->6)-alpha-D-Glc-(1->3)-alpha-L-Rha-(1->3)-alpha-D-GlcNAc-PP-Und (MNXM1371991) [side 2]
Mass and charge balanced. Transport between compartments.
Compounds:
- beta-D-Galf-(1->6)-alpha-D-Glc-(1->3)-alpha-L-Rha-(1->3)-alpha-D-GlcNAc-PP-Und (MNXM1371991; metacycM:CPD0-2279), C89H145NO32P2, charge -2, SMILES CC(=O)N[C@H]1[C@@H](OP(=O)([O-])OP(=O)([O-])OC/C=C(\C)CC/C=C(/C)CC/C=C(/C)CC/C=C(/C)CC/C=C(/C)CC/C=C(/C)CC/C=C(/C)CC/C=C(/C)CC/C=C(\C)CC/C=C(\C)CCC=C(C)C)O[C@H](CO[C@H]2O[C@H](CO)[C@@H](O)[C@H](O)[C@H]2O)[C@@H](O)[C@@H]1O[C@@H]1O[C@@H](C)[C@H](O)[C@@H](O[C@H]2O[C@H](CO[C@@H]3O[C@@H]([C@H](O)CO)[C@H](O)[C@H]3O)[C@@H](O)[C@H](O)[C@H]2O)[C@H]1OC(C)=O

The same reaction in each source database:
- MetaCyc TRANS-RXN-146: beta-D-Galf-(1->6)-alpha-D-Glc-(1->3)-alpha-L-Rha-(1->3)-alpha-D-GlcNAc-PP-Und [inside] => beta-D-Galf-(1->6)-alpha-D-Glc-(1->3)-alpha-L-Rha-(1->3)-alpha-D-GlcNAc-PP-Und [outside]
- ModelSEED rxn09026 (O16 antigen (flippase, cytoplasm to periplasm); O16 antigen (flippase); O16AUNDtpp): O16 antigen undecaprenyl diphosphate [inside] = O16 antigen undecaprenyl diphosphate [outside]
